EC 2.1.1.6: catechol O-methyltransferase (BRENDA) (part 1 of 9)
Reaction: S-adenosyl-L-methionine + a catechol = S-adenosyl-L-homocysteine + a guaiacol
Class: Transferases > Transferring one-carbon groups > Methyltransferases
Synonyms: catechol methyltransferase, catechol-O-methyl transferase, catechol-O-methyl transferase, membrane bound, catechol-O-methyl transferase, soluble, catechol-O-methyltransferase, catechol-O-transferase, catecholamine O-methyltransferase, COMT, COMT I, COMT II, COMT-mb, COMT-s, COMT1, COMT2, CTOMT1, L-COMT, MB-COMT, methyltransferase, catechol, S-COMT, SCOMT
MetaCyc pathways: 3,5-dimethoxytoluene biosynthesis; L-dopa degradation I (mammalian); betaxanthin biosynthesis; dopamine degradation; esculetin modification; guaiacol biosynthesis; noradrenaline and adrenaline degradation; superpathway of scopolin and esculin biosynthesis
KEGG pathways: Betalain biosynthesis; Steroid hormone biosynthesis; Tyrosine metabolism

Protein:
- Bos taurus, Cavia porcellus, Homo sapiens, Mus musculus, Oryctolagus cuniculus, Rattus norvegicus, Sus scrofa, Candida tropicalis, Platyrrhini, Cricetinae, Mycolicibacterium vanbaalenii, Mesocricetus auratus, Penaeus chinensis, Neotoma albigula, Neotoma stephensi, Sus scrofa domesticus, Solanum lycopersicum [Axelrod 1958, Huh 1979, Borchardt 1981, Bhaird 1991, Lundström 1992, Bertocci 1991, Gulliver 1978, Borchardt 1978, Buu 1977, Borchardt 1975, Raxworthy 1986, Tilgmann 1991, Sanft 1989, Schwabe 1972, Coward 1973, Ball 1972, Rivett 1982, Veser 1987, Veser 1979, Tilgmann 1990, Lin 1974, Nic A'Bhaird 1990, Piedrafita 1990, Schultz 1989, Rhee 1988]
- further papers [Jeffrey 1985, Jeffrey 1984, Tunnicliff 1983, Borchardt 1982, Vidgren 1994, Karhunen 1994, Weinshilboum 1999, Bonifacio 2000, Yan 2002, Lotta 1995, Zhu 2000, Eshleman 1997, Tilgmann 1996, Zhao 2001, Borges 1998, Zhu 1994, Zheng 1997, Masuda 2003, Tsunoda 2004, Wang 2003, Chen 2005, Lambert 2005, Yao 2003, Lu 2003, Nagai 2004]
- further papers [Bonifacio 2003, Zaccharia L.C.; Dubey 2003, Kim 2004, Lerner 2003, van Duursen 2004, Mantione 2008, Baud 2007, Domschke 2007, Pelayo-Teran 2008, Halleland 2009, Barnett 2007, Ozkan-Ariksoysal 2008, Lehmann 2008, Zoccolella 2007, Bonifacio 2007, Apud 2007, Zahid 2007, Hirano 2007b, Cheon 2008, Hirose 2007, Savitz 2008, Lorentzon 2007, Stolk 2007, Rutherford 2008a, Yavich 2007]
- further papers [Tan 2007, Williams-Gray 2007, Lu 2007, Babovic 2008, Ronkainen 2008, Roussos 2008, Overbye 2009, Doyle 2008, Reenilae 2010, Huo 2010, Kaeenmaeki 2009, Ross 2008, Meyer 2009, Ho 2008a, Ho 2008b, Salih 2008, Salama 2008, Zhu 2009, Yasuda 2009, Meyers 2010, Salama 2009, Du 2008, Li 2010, Rautio 2010, Ellermann 2011]
- further papers [Skopec 2011, Zhu 2010, Kiss 2010, Yalcin 2010, Myoehaenen 2010, Robinson 2012, Kurogi 2012, Pedro 2015, Weinert 2012, Lorenz 2014, Silva 2012, Moskovitz 2015, Zhu 2014, Magina 2012, Mageroy 2012, Schendzielorz 2013, Hursel 2014, Suriguga 2013, Qi 2015]
- 2 forms; Homo sapiens [Huh 1979]
- 2 forms which differ in nature of intramolecular disulfide bonds; Homo sapiens [Tilgmann 1990]
- African catfish; Clarias gariepinus [Timmers 1988]
- CHO cell line; Cricetulus griseus [Percy 1999]
- Dahl salt-sensitive rats; Rattus norvegicus [Hirano 2007a]
- S-COMT; Rattus norvegicus, Rattus norvegicus S-COMT, Streptomyces griseus, Streptomyces griseus S-COMT [Bonifacio 2001, Dhar 2000]
- Sprague-Dawley rats; Rattus norvegicus [Wentz 2007]
- a common single-nucleotide polymorphism within COMT, Val158Met, significantly affects protein abundance and enzyme activity but not mRNA expression levels. Val is a predominant factor that determines higher COMT activity in the prefrontal cortex, which presumably leads to lower synaptic dopamine levels and relatively deleterious prefrontal function; Homo sapiens [Chen 2004]
- both S-COMT and MB-COMT; Homo sapiens, Rattus norvegicus [Ulmanen 1997]
- common marmoset; Callithrix jacchus [Zeng 2010]
- gene expression in Escherichia coli; Rattus norvegicus [Lundström 1992]
- hepatoma cell line G2; Homo sapiens [Bertocci 1991]
- male Wistar rats; Rattus norvegicus [Helkamaa 2007]
- male sprague-dawley rats; Rattus norvegicus [Nackley 2007]
- particulate enzyme; Rattus norvegicus [Tong 1977]
- recombinant; Homo sapiens [Bai 2007, Passarinha 2008]
- variants 108M and 108V; Homo sapiens [Cotton 2004]

References:
[Axelrod 1958] Axelrod, J.; Tomchick, R. Enzymatic O-methylation of epinephrine and other catechols (1958), J. Biol. Chem., 233, 702-705.
[Huh 1979] Huh, M.M.O.; Friedhoff, A.J. Multiple molecular forms of catechol-O-methyltransferase. Evidence for two distinct forms, and their purification and physical characterization (1979), J. Biol. Chem., 254, 299-308.
[Borchardt 1981] Borchardt, R.T. Catechol O-methyltransferase (1981), Methods Enzymol., 77, 267-272.
[Bhaird 1991] Bhaird, N.N.; Tipton, K.F. Catechol-O-methyltransferase from human placenta: purification and some properties (1991), Biochem. Soc. Trans., 19, 20S.
[Lundström 1992] Lundström, K.; Tilgmann, C.; Peränen, J.; Kalkkinen, N.; Ulmanen, I. Expression of enzymatically active rat liver and human placental catechol-O-methyltransferase in Escherichia coli; purification and partial characterization of the enzyme (1992), Biochim. Biophys. Acta, 1129, 149-154.
[Bertocci 1991] Bertocci, B.; Garotta, G.; Da Prada, M.; Lahm, H.W.; Zurcher, G.; Virgallita, G.; Miggiano, V. Immunoaffinity purification and partial amino acid sequence analysis of catechol-O-methyltransferase from pig liver (1991), Biochim. Biophys. Acta, 1080, 103-109.
[Gulliver 1978] Gulliver, P.A.; Tipton, K.F. The purification and properties of pig-liver catechol-O-methyl transferase (1978), Eur. J. Biochem., 88, 439-444.
[Borchardt 1978] Borchardt, R.T.; Cheng, C.F. Purification and characterization of rat heart and brain catechol methyltransferase (1978), Biochim. Biophys. Acta, 522, 49-62.
[Tong 1977] Tong, J.H.; D'Iorio, A. Solubilization and partial purification of particulate catechol-O-methyltransferase from rat liver (1977), Can. J. Biochem., 55, 1108-1113.
[Buu 1977] Buu, N.T.; Kuchel, O.; Parent, M.T. Competitive inhibition of catechol O-methyltransferase by RO-4-4602 (1977), Can. J. Biochem., 55, 771-773.
[Borchardt 1975] Borchardt, R.T.; Cheng, C.F.; Thakker, D.R. Purification of catechol-O-methyltransferase by affinity chromatography (1975), Biochem. Biophys. Res. Commun., 63, 69-77.
[Raxworthy 1986] Raxworthy, M.J.; Gulliver, P.A. The effect of bulk hydrogen ion concentration upon the apparent kinetic parameters of purified pig liver catechol O-methyltransferase (1986), Biochim. Biophys. Acta, 870, 417-425.
[Tilgmann 1991] Tilgmann, C.; Kalkkinen, N. Purification and partial sequence analysis of the soluble catechol-O-methyltransferase from human placenta: comparison to the rat liver enzyme (1991), Biochem. Biophys. Res. Commun., 174, 995-1002.
[Sanft 1989] Sanft, K.; Thomas, H. Competitive inhibition of catechol-O-methyltransferase by tetrahydro-isochinoline alkaloids salsolidin and 1-carboxysalsolin (1989), Z. Naturforsch. C, 44, 173-176.
[Schwabe 1972] Schwabe, K.P.; Flohe, L. Catechol-O-methyltransferase, 3. Relationship between the structure of flavonoids and their ability to inhibit catechol-O-methyltransferase (1972), Hoppe-Seyler's Z. Physiol. Chem., 353, 476-482.
[Coward 1973] Coward, J.K.; Slisz, E.P.; Wu, F.Y.H. Kinetic studies on catechol O-methyltransferase. Product inhibition and the nature of the catechol binding site (1973), Biochemistry, 12, 2291-2297.
[Ball 1972] Ball, P.; Knuppen, R.; Haupt, M.; Breuer, H. Kinetic properties of a soluble catechol O-methyltransferase of human liver (1972), Eur. J. Biochem., 26, 560-569.
[Rivett 1982] Rivett, A.J.; Roth, J.A. Kinetic studies on the O-methylation of dopamine by human brain membrane-bound catechol O-methyltransferase (1982), Biochemistry, 21, 1740-1742.
[Veser 1987] Veser, J. Kinetics and inhibition studies of catechol O-methyltransferase from the yeast Candida tropicalis (1987), J. Bacteriol., 169, 3696-3700.
[Veser 1979] Veser, J.; Geywitz, P.; Thomas, H. Purification and properties of a catechol methyltransferase of the yeast Candida tropicalis (1979), Z. Naturforsch. C, 34, 709-714.
[Tilgmann 1990] Tilgmann, C.; Kalkkinen, N. Purification and partial characterization of rat liver soluble catechol-O-methyltransferase (1990), FEBS Lett., 264, 95-99.
[Lin 1974] Lin, R.L.; Narasimhachari, N. Specific tlc, gc, and gc-ms methods for kinetic studies with COMT (1974), Anal. Biochem., 57, 46-58.
[Nic A'Bhaird 1990] Nic A'Bhaird, N.; Tipton, K.F. Behavior and properties of catechol-O-methyltransferase from human placenta (1990), J. Neural Transm., 32, 359-368.
[Piedrafita 1990] Piedrafita, F.J.; Elorriaga, C.; Fernandez-Alvarez, E.; Nieto, O. Inhibition of catechol-O-methyltransferase by N-(3,4-dihydroxyphenyl) maleimide (1990), J. Enzyme Inhib., 4, 43-50.
[Schultz 1989] Schultz, E.; Nissinen, E. Inhibition of rat liver and duodenum soluble catechol-O-methyltransferase by a tight-binding inhibitor OR-462 (1989), Biochem. Pharmacol., 38, 3953-3956.
[Timmers 1988] Timmers, R.J.M.; Lambert, J.G.D. Kinetic studies of catechol-O-methyltransferase from the brain of the African catfish, Clarias gariepinus (1988), Comp. Biochem. Physiol. C Comp. Pharmacol. Toxicol., 91, 399-402.
[Rhee 1988] Rhee, J.; Myung Un, C. Rat liver catechol-O-methyltransferase: Purification and general properties (1988), Hanguk Saenghwahakhoe Chi, 21, 60-67.
[Jeffrey 1985] Jeffrey, D.R.; Roth, J.A. Purification and kinetic mechanism of human brain soluble catechol-O-methyltransferase (1985), J. Neurochem., 44, 881-885.
[Jeffrey 1984] Jeffrey, D.R.; Roth, J.A. Characterization of membrane-bound and soluble catechol-O-methyltransferase from human frontal cortex (1984), J. Neurochem., 42, 826-832.
[Tunnicliff 1983] Tunnicliff, G.; Ngo, T.T. Kinetics of rat brain soluble catechol-O-methyltransferase and its inhibition by substrate analogues (1983), Int. J. Biochem., 15, 733-738.
[Borchardt 1982] Borchardt, R.T.; Huber, J.H.; Houston, M. Catechol O-methyltransferase. 10. 5-Substituted 3-hydroxy-4-methoxybenzoic acids (isovanillic acids) and 5-substituted 3-hydroxy-4-methoxybenzaldehydes (isovanillins) as potential inhibitors (1982), J. Med. Chem., 25, 258-263.
[Vidgren 1994] Vidgren, J.; Svensson, L.A.; Liljas, A. Crystal structure of catechol O-methyltransferase (1994), Nature, 368, 354-358.
[Ulmanen 1997] Ulmanen, I.; Peranen, J.; Tenhunen, J.; Tilgmann, C.; Karhunen, T.; Panula, P.; Bernasconi, L.; Aubry, J.P.; Lundstrom, K. Expression and intracellular localization of catechol O-methyltransferase in transfected mammalian cells (1997), Eur. J. Biochem., 243, 452-459.
[Percy 1999] Percy, E.; Kaye, D.M.; Lambert, G.W.; Gruskin, S.; Esler, M.D.; Du, X.J. Catechol-O-methyltransferase activity in CHO cells expressing norepinephrine transporter (1999), Br. J. Pharmacol., 128, 774-780.
[Karhunen 1994] Karhunen, T.; Tilgmann, C.; Ulmanen, I.; Julkunen, I.; Panula, P. Distribution of catechol-O-methyltransferase enzyme in rat tissues (1994), J. Histochem. Cytochem., 42, 1079-1090.
[Weinshilboum 1999] Weinshilboum, R.M.; Otterness, D.M.; Szumlanski, C.L. Methylation pharmacogenetics: catechol O-methyltransferase, thiopurine methyltransferase, and histamine N-methyltransferase (1999), Annu. Rev. Pharmacol. Toxicol., 39, 19-52.
[Bonifacio 2000] Bonifacio, M.J.; Vieira-Coelho, M.A.; Borges, N.; Soares-da-Silva, P. Kinetics of rat brain and liver solubilized membrane-bound catechol-O-methyltransferase (2000), Arch. Biochem. Biophys., 384, 361-367.
[Yan 2002] Yan, M.; Webster, L.T., Jr.; Blumer, J.L. Kinetic interactions of dopamine and dobutamine with human catechol-O-methyltransferase and monoamine oxidase in vitro (2002), J. Pharmacol. Exp. Ther., 301, 315-321.
[Bonifacio 2001] Bonifacio, M.J.; Vieira-Coelho, M.A.; Soares-da-Silva, P. Expression and characterization of rat soluble catechol-O-methyltransferase fusion protein (2001), Protein Expr. Purif., 23, 106-112.
[Lotta 1995] Lotta, T.; Vidgren, J.; Tilgmann, C.; Ulmanen, I.; Melen, K.; Julkunen, I.; Taskinen, J. Kinetics of human soluble and membrane-bound catechol O-methyltransferase: A revised mechanism and description of the thermolabile variant of the enzyme (1995), Biochemistry, 34, 4202-4210.
[Zhu 2000] Zhu, B.T.; Patel, U.K.; Cai, M.X.; Conney, A.H. O-Methylation of tea polyphenols catalyzed by human placental cytosolic catechol-O-methyltransferase (2000), Drug Metab. Dispos., 28, 1024-1030.
[Eshleman 1997] Eshleman, A.J.; Stewart, E.; Evenson, A.K.; Mason, J.N.; Blakely, R.D.; Janowsky, A.; Neve, K.A. Metabolism of catecholamines by catechol-O-methyltransferase in cells expressing recombinant catecholamine transporters (1997), J. Neurochem., 69, 1459-1466.
[Tilgmann 1996] Tilgmann, C.; Ulmanen, I. Purification methods of mammalian catechol-O-methyltransferases (1996), J. Chromatogr. B, 684, 147-161.
[Dhar 2000] Dhar, K.; Rosazza, J.P.N. Purification and characterization of Streptomyces griseus catechol O-methyltransferase (2000), Appl. Environ. Microbiol., 66, 4877-4882.
[Zhao 2001] Zhao, W.Q.; Latinwo, L.; Liu, X.X.; Lee, E.S.; Lamango, N.; Charlton, C.G. L-Dopa upregulates the expression and activities of Methionine adenosyl transferase and catechol-O-methyltransferase (2001), Exp. Neurol., 171, 127-138.
[Borges 1998] Borges, N.; Vieira-Coelho, M.A.; Parada, A.; Soares-Da-Silva, P. Rat liver catechol-O-methyltransferase kinetics and assay methodology (1998), J. Enzyme Inhib., 13, 473-483.
[Zhu 1994] Zhu, B.T.; Ezell, E.L.; Liehr, J.G. Catechol-O-methyltransferase-catalyzed rapid O-methylation of mutagenic flavonoids (1994), J. Biol. Chem., 269, 292-299.
[Zheng 1997] Zheng, Y.; Bruice, T.C. A theoretical examiniation of the factors controlling the catalytic efficiency of a transmethylation enzyme: Catechol O-methyltransferase (1997), J. Am. Chem. Soc., 119, 8137-8145.
[Chen 2004] Chen, J.; Lipska, B.K.; Halim, N.; Ma, Q.D.; Matsumoto, M.; Melhem, S.; et al. Functional analysis of genetic variation in catechol-O-methyltransferase (COMT): effects on mRNA, protein, and enzyme activity in postmortem human brain (2004), Am. J. Hum. Genet., 75, 807-821.
[Masuda 2003] Masuda, M.; Tsunoda, M.; Imai, K. High-performance liquid chromatography-fluorescent assay of catechol-O-methyltransferase activity in rat brain (2003), Anal. Bioanal. Chem., 376, 1069-1073.
[Tsunoda 2004] Tsunoda, M.; Imai, K. An assay for determination of rat adrenal catechol-O-methyltransferase activity: comparison of spontaneously hypertensive rats and Wistar-Kyoto rats (2004), Anal. Bioanal. Chem., 380, 887-890.
[Wang 2003] Wang, S.H.; Kuo, S.C.; Chen, S.C. High-performance liquid chromatography determination of methionine adenosyltransferase activity using catechol-O-methyltransferase-coupled fluorometric detection (2003), Anal. Biochem., 319, 13-20.
[Chen 2005] Chen, D.; Wang, C.Y.; Lambert, J.D.; Ai, N.; Welsh, W.J.; Yang, C.S. Inhibition of human liver catechol-O-methyltransferase by tea catechins and their metabolites: structure-activity relationship and molecular-modeling studies (2005), Biochem. Pharmacol., 69, 1523-1531.
[Lambert 2005] Lambert, J.D.; Chen, D.; Wang, C.Y.; Ai, N.; Sang, S.; Ho, C.T.; Welsh, W.J.; Yang, C.S. Benzotropolone inhibitors of estradiol methylation: kinetics and in silico modeling studies (2005), Bioorg. Med. Chem., 13, 2501-2507.
[Yao 2003] Yao, J.; Li, Y.; Chang, M.; Wu, H.; Yang, X.; Goodman, J.E.; Liu, X.; Liu, H.; Mesecar, A.D.; Van Breemen, R.B.; Yager, J.D.; Bolton, J.L. Catechol estrogen 4-hydroxyequilenin is a substrate and an inhibitor of catechol-O-methyltransferase (2003), Chem. Res. Toxicol., 16, 668-675.
[Lu 2003] Lu, H.; Meng, X.; Yang, C.S. Enzymology of methylation of tea catechins and inhibition of catechol-O-methyltransferase by (-)-epigallocatechin gallate (2003), Drug Metab. Dispos., 31, 572-579.
[Nagai 2004] Nagai, M.; Conney, A.H.; Zhu, B.T. Strong inhibitory effects of common tea catechins and bioflavonoids on the O-methylation of catechol estrogens catalyzed by human liver cytosolic catechol-O-methyltransferase (2004), Drug Metab. Dispos., 32, 497-504.
[Bonifacio 2003] Bonifacio, M.J.; Vieira-Coelho, M.A.; Soares-da-Silva, P. Kinetic inhibitory profile of BIA 3-202, a novel fast tight-binding, reversible and competitive catechol-O-methyltransferase inhibitor (2003), Eur. J. Pharmacol., 460, 163-170.
[Zaccharia L.C.; Dubey 2003] Zaccharia L.C.; Dubey, R.K.; Mi, Z.; Jackson, E.K. Methylation of 2-hydroxyestradiol in isolated organs (2003), Hypertension, 42, 82-87.
[Cotton 2004] Cotton, N.J.; Stoddard, B.; Parson, W.W. Oxidative inhibition of human soluble catechol-O-methyltransferase (2004), J. Biol. Chem., 279, 23710-23718.
[Kim 2004] Kim, Y.H.; Moody, J.D.; Freeman, J.P.; Brezna, B.; Engesser, K.H.; Cerniglia, C.E. Evidence for the existence of PAH-quinone reductase and catechol-O-methyltransferase in Mycobacterium vanbaalenii PYR-1 (2004), J. Ind. Microbiol. Biotechnol., 31, 507-516.
[Lerner 2003] Lerner, C.; Masjost, B.; Ruf, A.; Gramlich, V.; Jakob-Roetne, R.; Zurcher, G.; Borroni, E.; Diederich, F. Bisubstrate inhibitors for the enzyme catechol-O-methyltransferase (COMT): influence of inhibitor preorganisation and linker length between the two substrate moieties on binding affinity (2003), Org. Biomol. Chem., 1, 42-49.
[van Duursen 2004] van Duursen, M.B.; Sanderson, J.T.; de Jong, P.C.; Kraaij, M.; van den Berg, M. Phytochemicals inhibit catechol-O-methyltransferase activity in cytosolic fractions from healthy human mammary tissues: implications for catechol estrogen-induced DNA damage (2004), Toxicol. Sci., 81, 316-324.
[Mantione 2008] Mantione, K.J.; Cadet, P.; Zhu, W.; Kream, R.M.; Sheehan, M.; Fricchione, G.L.; Goumon, Y.; Esch, T.; Stefano, G.B. Endogenous morphine signaling via nitric oxide regulates the expression of CYP2D6 and COMT: autocrine/paracrine feedback inhibition (2008), Addict. Biol., 13, 118-123.
[Baud 2007] Baud, P.; Courtet, P.; Perroud, N.; Jollant, F.; Buresi, C.; Malafosse, A. Catechol-O-methyltransferase polymorphism (COMT) in suicide attempters: a possible gender effect on anger traits (2007), Am. J. Med. Genet. B Neuropsychiatr. Genet., 144B, 1042-1047.
[Domschke 2007] Domschke, K.; Deckert, J.; Odonovan, M.C.; Glatt, S.J. Meta-analysis of COMT val158met in panic disorder: ethnic heterogeneity and gender specificity (2007), Am. J. Med. Genet. B Neuropsychiatr. Genet., 144B, 667-673.
[Pelayo-Teran 2008] Pelayo-Teran, J.M.; Crespo-Facorro, B.; Carrasco-Marin, E.; Perez-Iglesias, R.; Mata, I.; Arranz, M.J.; Leyva-Cobian, F.; Vazquez-Barquero, J.L. Catechol-O-methyltransferase Val158Met polymorphism and clinical characteristics in first episode non-affective psychosis (2008), Am. J. Med. Genet. B Neuropsychiatr. Genet., 147B, 550-556.
[Halleland 2009] Halleland, H.; Lundervold, A.J.; Halmy, A.; Haavik, J.; Johansson, S. Association between catechol O-methyltransferase (COMT) haplotypes and severity of hyperactivity symptoms in adults (2009), Am. J. Med. Genet. B Neuropsychiatr. Genet., 150B, 403-410.
[Barnett 2007] Barnett, J.H.; Heron, J.; Ring, S.M.; Golding, J.; Goldman, D.; Xu, K.; Jones, P.B. Gender-specific effects of the catechol-O-methyltransferase Val108/158Met polymorphism on cognitive function in children (2007), Am. J. Psychiatry, 164, 142-149.
[Ozkan-Ariksoysal 2008] Ozkan-Ariksoysal, D.; Tezcanli, B.; Kosova, B.; Ozsoz, M. Design of electrochemical biosensor systems for the detection of specific DNA sequences in PCR-amplified nucleic acids related to the catechol-O-methyltransferase Val108/158Met polymorphism based on intrinsic guanine signal (2008), Anal. Chem., 80, 588-596.
[Hirano 2007a] Hirano, Y.; Tsunoda, M.; Shimosawa, T.; Fujita, T.; Funatsu, T. Measurement of catechol-O-methyltransferase activity in the brain of Dahl salt-sensitive rats (2007), Biol. Pharm. Bull., 30, 2178-2180.
[Lehmann 2008] Lehmann, L.; Jiang, L.; Wagner, J. Soy isoflavones decrease the catechol-O-methyltransferase-mediated inactivation of 4-hydroxyestradiol in cultured MCF-7 cells (2008), Carcinogenesis, 29, 363-370.
[Bai 2007] Bai, H.W.; Shim, J.Y.; Yu, J.; Zhu, B.T. Biochemical and molecular modeling studies of the O-methylation of various endogenous and exogenous catechol substrates catalyzed by recombinant human soluble and membrane-bound catechol-O-methyltransferases (2007), Chem. Res. Toxicol., 20, 1409-1425.
[Zoccolella 2007] Zoccolella, S.; Iliceto, G.; deMari, M.; Livrea, P.; Lamberti, P. Management of L-Dopa related hyperhomocysteinemia: catechol-O-methyltransferase (COMT) inhibitors or B vitamins? Results from a review (2007), Clin. Chem. Lab. Med., 45, 1607-1613.
[Bonifacio 2007] Bonifacio, M.J.; Palma, P.N.; Almeida, L.; Soares-da-Silva, P. Catechol-O-methyltransferase and its inhibitors in Parkinsons disease (2007), CNS Drug Rev., 13, 352-379.
[Apud 2007] Apud, J.A.; Weinberger, D.R. Treatment of cognitive deficits associated with schizophrenia: potential role of catechol-O-methyltransferase inhibitors (2007), CNS Drugs, 21, 535-557.
[Zahid 2007] Zahid, M.; Saeed, M.; Lu, F.; Gaikwad, N.; Rogan, E.; Cavalieri, E. Inhibition of catechol-O-methyltransferase increases estrogen-DNA adduct formation (2007), Free Radic. Biol. Med., 43, 1534-1540.
[Hirano 2007b] Hirano, Y.; Tsunoda, M.; Shimosawa, T.; Matsui, H.; Fujita, T.; Funatsu, T. Suppression of catechol-O-methyltransferase activity through blunting of alpha2-adrenoceptor can explain hypertension in Dahl salt-sensitive rats (2007), Hypertens. Res., 30, 269-278.
[Cheon 2008] Cheon, K.A.; Jun, J.Y.; Cho, D.Y. Association of the catechol-O-methyltransferase polymorphism with methylphenidate response in a classroom setting in children with attention-deficit hyperactivity disorder (2008), Int. Clin. Psychopharmacol., 23, 291-298.
[Hirose 2007] Hirose, Y.; Tsutsui, T.W.; Ohno, M.; Barrett, J.C.; Tsutsui, T. Effects of a catechol-O-methyltransferase inhibitor on catechol estrogen-induced cellular transformation, chromosome aberrations and apoptosis in Syrian hamster embryo cells (2007), Int. J. Cancer, 120, 1627-1633.
[Savitz 2008] Savitz, J.B.; van der Merwe, L.; Newman, T.K.; Solms, M.; Stein, D.J.; Ramesar, R.S. The relationship between childhood abuse and dissociation. Is it influenced by catechol-O-methyltransferase (COMT) activity? (2008), Int. J. Neuropsychopharmacol., 11, 149-161.
[Lorentzon 2007] Lorentzon, M.; Eriksson, A.L.; Nilsson, S.; Mellstroem, D.; Ohlsson, C. Association between physical activity and BMD in young men is modulated by catechol-O-methyltransferase (COMT) genotype: the GOOD study (2007), J. Bone Miner. Res., 22, 1165-1172.
[Passarinha 2008] Passarinha, L.A.; Bonifacio, M.J.; Soares-da-Silva, P.; Queiroz, J.A. A new approach on the purification of recombinant human soluble catechol-O-methyltransferase from an Escherichia coli extract using hydrophobic interaction chromatography (2008), J. Chromatogr. A, 1177, 287-296.
[Stolk 2007] Stolk, L.; van Meurs, J.B.; Jhamai, M.; Arp, P.P.; van Leeuwen, J.P.; Hofman, A.; de Jong, F.H.; Pols, H.A.; Uitterlinden, A.G. The catechol-O-methyltransferase Met158 low-activity allele and association with nonvertebral fracture risk in elderly men (2007), J. Clin. Endocrinol. Metab., 92, 3206-3212.
[Rutherford 2008a] Rutherford, K.; Le Trong, I.; Stenkamp, R.E.; Parson, W.W. Crystal structures of human 108V and 108M catechol O-methyltransferase (2008), J. Mol. Biol., 380, 120-130.
[Yavich 2007] Yavich, L.; Forsberg, M.M.; Karayiorgou, M.; Gogos, J.A.; Maennistoe, P.T. Site-specific role of catechol-O-methyltransferase in dopamine overflow within prefrontal cortex and dorsal striatum (2007), J. Neurosci., 27, 10196-10209.
[Tan 2007] Tan, H.Y.; Chen, Q.; Goldberg, T.E.; Mattay, V.S.; Meyer-Lindenberg, A.; Weinberger, D.R.; Callicott, J.H. Catechol-O-methyltransferase Val158Met modulation of prefrontal-parietal-striatal brain systems during arithmetic and temporal transformations in working memory (2007), J. Neurosci., 27, 13393-13401.
[Williams-Gray 2007] Williams-Gray, C.H.; Hampshire, A.; Robbins, T.W.; Owen, A.M.; Barker, R.A. Catechol O-methyltransferase Val158Met genotype influences frontoparietal activity during planning in patients with Parkinsons disease (2007), J. Neurosci., 27, 4832-4838.
[Lu 2007] Lu, F.; Zahid, M.; Saeed, M.; Cavalieri, E.L.; Rogan, E.G. Estrogen metabolism and formation of estrogen-DNA adducts in estradiol-treated MCF-10F cells. The effects of 2,3,7,8-tetrachlorodibenzo-p-dioxin induction and catechol-O-methyltransferase inhibition (2007), J. Steroid Biochem. Mol. Biol., 105, 150-158.
[Helkamaa 2007] Helkamaa, T.; Reenilae, I.; Tuominen, R.K.; Soinila, S.; Vaeaenaenen, A.; Tilgmann, C.; Rauhala, P. Increased catechol-O-methyltransferase activity and protein expression in OX-42-positive cells in the substantia nigra after lipopolysaccharide microinfusion (2007), Neurochem. Int., 51, 412-423.
[Babovic 2008] Babovic, D.; OTuathaigh, C.M.; OConnor, A.M.; OSullivan, G.J.; Tighe, O.; Croke, D.T.; Karayiorgou, M.; Gogos, J.A.; Cotter, D.; Waddington, J.L. Phenotypic characterization of cognition and social behavior in mice with heterozygous versus homozygous deletion of catechol-O-methyltransferase (2008), Neuroscience, 155, 1021-1029.
[Nackley 2007] Nackley, A.G.; Tan, K.S.; Fecho, K.; Flood, P.; Diatchenko, L.; Maixner, W. Catechol-O-methyltransferase inhibition increases pain sensitivity through activation of both beta 2- and beta 3-adrenergic receptors (2007), Pain, 128, 199-208.
[Ronkainen 2008] Ronkainen, P.H.; Poellaenen, E.; Toermaekangas, T.; Tiainen, K.; Koskenvuo, M.; Kaprio, J.; Rantanen, T.; Sipilae, S.; Kovanen, V. Catechol-O-methyltransferase gene polymorphism is associated with skeletal muscle properties in older women alone and together with physical activity (2008), PLoS ONE, 3, e1819.
[Roussos 2008] Roussos, P.; Giakoumaki, S.G.; Rogdaki, M.; Pavlakis, S.; Frangou, S.; Bitsios, P. Prepulse inhibition of the startle reflex depends on the catechol O-methyltransferase Val158Met gene polymorphism (2008), Psychol. Med., 38, 1651-1658.
[Wentz 2007] Wentz, M.J.; Shi, S.Q.; Shi, L.; Salama, S.A.; Harirah, H.M.; Fouad, H.; Garfield, R.E.; Al-Hendy, A. Treatment with an inhibitor of catechol-O-methyltransferase activity reduces preterm birth and impedes cervical resistance to stretch in pregnant rats (2007), Reproduction, 134, 831-839.
[Overbye 2009] Overbye, A.; Seglen, P.O. Phosphorylated and non-phosphorylated forms of catechol O-methyltransferase in rat liver, brain and other tissues (2009), Biochem. J., 417, 535-545.
[Doyle 2008] Doyle, A.; Yager, J. Catechol-O-methyltransferase: Effects of the val108met polymorphism on protein turnover in human cells (2008), Biochim. Biophys. Acta, 1780, 27-33.
[Reenilae 2010] Reenilae, I.; Rauhala, P. Simultaneous analysis of catechol-O-methyl transferase activity, S-adenosylhomocysteine and adenosine (2010), Biomed. Chromatogr., 24, 294-300.
[Huo 2010] Huo, C.; Yang, H.; Cui, Q.C.; Dou, Q.P.; Chan, T.H. Proteasome inhibition in human breast cancer cells with high catechol-O-methyltransferase activity by green tea polyphenol EGCG analogs (2010), Bioorg. Med. Chem., 18, 1252-1258.
[Kaeenmaeki 2009] Kaeenmaeki, M.; Tammimaeki, A.; Garcia-Horsman, J.A.; Myoehaenen, T.; Schendzielorz, N.; Karayiorgou, M.; Gogos, J.A.; Maennistoe, P.T. Importance of membrane-bound catechol-O-methyltransferase in L-DOPA metabolism: a pharmacokinetic study in two types of Comt gene modified mice (2009), Br. J. Pharmacol., 158, 1884-1894.
[Ross 2008] Ross, J.R.; Riley, J.; Taegetmeyer, A.B.; Sato, H.; Gretton, S.; du Bois, R.M.; Welsh, K.I. Genetic variation and response to morphine in cancer patients: catechol-O-methyltransferase and multidrug resistance-1 gene polymorphisms are associated with central side effects (2008), Cancer, 112, 1390-1403.
[Meyer 2009] Meyer, M.R.; Maurer, H.H. Enantioselectivity in the methylation of the catecholic phase I metabolites of methylenedioxy designer drugs and their capability to inhibit catechol-O-methyltransferase-catalyzed dopamine 3-methylation (2009), Chem. Res. Toxicol., 22, 1205-1211.
[Ho 2008a] Ho, P.W.; Chu, A.C.; Kwok, K.H.; Liu, H.F.; Kung, M.H.; Ramsden, D.B.; Ho, S.L. Effects of plasticisers and related compounds on the expression of the soluble form of catechol-O-methyltransferase in MCF-7 cells (2008), Curr. Drug Metab., 9, 276-279.
[Ho 2008b] Ho, P.W.; Garner, C.E.; Ho, J.W.; Leung, K.C.; Chu, A.C.; Kwok, K.H.; Kung, M.H.; Burka, L.T.; Ramsden, D.B.; Ho, S.L. Estrogenic phenol and catechol metabolites of PCBs modulate catechol-O-methyltransferase expression via the estrogen receptor: potential contribution to cancer risk (2008), Curr. Drug Metab., 9, 304-309.
[Salih 2008] Salih, S.; Salama, S.; Fadl, A.; Nagamani, M.; Al-Hendy, A. Expression and cyclic variations of catechol-O-methyl transferase in human endometrial stroma (2008), Fertil. Steril., 90, 789-797.
[Salama 2008] Salama, S.A.; Kamel, M.; Awad, M.; Nasser, A.H.; Al-Hendy, A.; Botting, S.; Arrastia, C. Catecholestrogens induce oxidative stress and malignant transformation in human endometrial glandular cells: protective effect of catechol-O-methyltransferase (2008), Int. J. Cancer, 123, 1246-1254.
[Zeng 2010] Zeng, B.Y.; Balfour, R.H.; Jackson, M.J.; Rose, S.; Jenner, P. Expression of catechol-O-methyltransferase in the brain and periphery of normal and MPTP-treated common marmosets (2010), J. Neural Transm., 117, 45-51.
[Zhu 2009] Zhu, B.T.; Wang, P.; Nagai, M.; Wen, Y.; Bai, H.W. Inhibition of human catechol-O-methyltransferase (COMT)-mediated O-methylation of catechol estrogens by major polyphenolic components present in coffee (2009), J. Steroid Biochem. Mol. Biol., 113, 65-74.
[Yasuda 2009] Yasuda, S.; Yasuda, T.; Hui, Y.; Liu, M.Y.; Suiko, M.; Sakakibara, Y.; Liu, M.C. Concerted action of the cytosolic sulfotransferase, SULT1A3, and catechol-O-methyltransferase in the metabolism of dopamine in SK-N-MC human neuroblastoma cells (2009), Neurosci. Res., 64, 273-279.
[Meyers 2010] Meyers, B.; DAgostino, A.; Walker, J.; Kritzer, M. Gonadectomy and hormone replacement exert region- and enzyme isoform-specific effects on monoamine oxidase and catechol-O-methyltransferase activity in prefrontal cortex and neostriatum of adult male rats (2010), Neuroscience, 165, 850-862.
[Salama 2009] Salama, S.A.; Kamel, M.W.; Botting, S.; Salih, S.M.; Borahay, M.A.; Hamed, A.A.; Kilic, G.S.; Saeed, M.; Williams, M.Y.; Diaz-Arrastia, C.R. Catechol-O-methyltransferase expression and 2-methoxyestradiol affect microtubule dynamics and modify steroid receptor signaling in leiomyoma cells (2009), PLoS ONE, 4, e7356.
[Du 2008] Du, X.; Schwander, M.; Moresco, E.M.; Viviani, P.; Haller, C.; Hildebrand, M.S.; Pak, K.; Tarantino, L.; Roberts, A.; Richardson, H.; Koob, G.; Najmabadi, H.; Ryan, A.F.; Smith, R.J.; Mueller, U.; Beutler, B. A catechol-O-methyltransferase that is essential for auditory function in mice and humans (2008), Proc. Natl. Acad. Sci. USA, 105, 14609-14614.
[Li 2010] Li, D.; Du, X.; Zhao, X.; Wang, J. Expression, purification and activity assay of the recombinant protein of Catechol-O-Methyltransferase from chinese white shrimp (Fenneropenaeus chinensis) (2010), Am. J. Biochem. Biotechnol., 6, 148-154.
[Rautio 2010] Rautio, J.; Leppaenen, J.; Lehtonen, M.; Laine, K.; Koskinen, M.; Pystynen, J.; Savolainen, J.; Sairanen, M. Design, synthesis and in vitro/in vivo evaluation of orally bioavailable prodrugs of a catechol-O-methyltransferase inhibitor (2010), Bioorg. Med. Chem. Lett., 20, 2614-2616.
[Ellermann 2011] Ellermann, M.; Paulini, R.; Jakob-Roetne, R.; Lerner, C.; Borroni, E.; Roth, D.; Ehler, A.; Schweizer, W.B.; Schlatter, D.; Rudolph, M.G.; Diederich, F. Molecular recognition at the active site of catechol-O-methyltransferase (COMT): adenine replacements in bisubstrate inhibitors (2011), Chemistry, 17, 6369-6381.
[Skopec 2011] Skopec, M.M.; Dearing, M.D. Differential expression and activity of catechol-O-methyl transferase (COMT) in a generalist (Neotoma albigula) and juniper specialist (Neotoma stephensi) woodrat (2011), Comp. Biochem. Physiol. C, 154, 383-390.
[Zhu 2010] Zhu, B.T.; Wu, K.Y.; Wang, P.; Cai, M.X.; Conney, A.H. O-methylation of catechol estrogens by human placental catechol-o-methyltransferase: interindividual differences in sensitivity to heat inactivation and to inhibition by dietary polyphenols (2010), Drug Metab. Dispos., 38, 1892-1899.
[Kiss 2010] Kiss, L.E.; Ferreira, H.S.; Torrao, L.; Bonifacio, M.J.; Palma, P.N.; Soares-da-Silva, P.; Learmonth, D.A. Discovery of a long-acting, peripherally selective inhibitor of catechol-O-methyltransferase (2010), J. Med. Chem., 53, 3396-3411.
[Yalcin 2010] Yalcin, D.; Bayraktar, O. Inhibition of catechol-O-methyltransferase (COMT) by some plant-derived alkaloids and phenolics (2010), J. Mol. Catal. B, 64, 162-166.
[Myoehaenen 2010] Myoehaenen, T.T.; Schendzielorz, N.; Maennistoe, P.T. Distribution of catechol-O-methyltransferase (COMT) proteins and enzymatic activities in wild-type and soluble COMT deficient mice (2010), J. Neurochem., 113, 1632-1643.
[Robinson 2012] Robinson, R.G.; Smith, S.M.; Wolkenberg, S.E.; Kandebo, M.; Yao, L.; Gibson, C.R.; Harrison, S.T.; Polsky-Fisher, S.; Barrow, J.C.; Manley, P.J.; Mulhearn, J.J.; Nanda, K.K.; Schubert, J.W.; Trotter, B.W.; Zhao, Z.; Sanders, J.M.; Smith, R.F.; McLoughlin, D.; Sharma, S.; Hall, D.L.; Walker, T.L.; Kershner, J.L.; , B. Characterization of non-nitrocatechol pan and isoform specific catechol-O-methyltransferase inhibitors and substrates (2012), ACS Chem. Neurosci., 3, 129-140.
[Kurogi 2012] Kurogi, K.; Alazizi, A.; Liu, M.Y.; Sakakibara, Y.; Suiko, M.; Sugahara, T.; Liu, M.C. Concerted actions of the catechol O-methyltransferase and the cytosolic sulfotransferase SULT1A3 in the metabolism of catecholic drugs (2012), Biochem. Pharmacol., 84, 1186-1195.
[Pedro 2015] Pedro, A.; Pereira, P.; Bonifacio, M.; Queiroz, J.; Passarinha, L. Purification of membrane-bound catechol-O-methyltransferase by arginine-affinity chromatography (2015), Chromatographia, 78, 1339-1348.
[Weinert 2012] Weinert, C.; Wiese, S.; Rawel, H.; Esatbeyoglu, T.; Winterhalter, P.; Homann, T.; Kulling, S. Methylation of catechins and procyanidins by rat and human catechol-o-methyltransferase: Metabolite profiling and molecular modeling studies (2012), Drug Metab. Dispos., 40, 353-359.
[Lorenz 2014] Lorenz, M.; Paul, F.; Moobed, M.; Baumann, G.; Zimmermann, B.F.; Stangl, K.; Stangl, V. The activity of catechol-O-methyltransferase (COMT) is not impaired by high doses of epigallocatechin-3-gallate (EGCG) in vivo (2014), Eur. J. Pharmacol., 740, 645-651.
[Silva 2012] Silva, R.; Ferreira, S.; Bonifacio, M.J.; Dias, J.M.; Queiroz, J.A.; Passarinha, L.A. Optimization of fermentation conditions for the production of human soluble catechol-O-methyltransferase by Escherichia coli using artificial neural network (2012), J. Biotechnol., 160, 161-168.
[Moskovitz 2015] Moskovitz, J.; Walss-Bass, C.; Cruz, D.A.; Thompson, P.M.; Hairston, J.; Bortolato, M. The enzymatic activities of brain catechol-O-methyltransferase (COMT) and methionine sulphoxide reductase are correlated in a COMT Val/Met allele-dependent fashion (2015), Neuropathol. Appl. Neurobiol., 41, 941-951.
[Zhu 2014] Zhu, X.; Jia, Y.H. Inhibition of catechol-O-methyltransferase (COMT) by myricetin, dihydromyricetin, and myricitrin (2014), Pharmazie, 69, 183-186.
[Magina 2012] Magina, S.; Vieira-Coelho, M.A.; Serrao, M.P.; Kosmus, C.; Moura, E.; Moura, D. Ultraviolet B radiation differentially modifies catechol-O-methyltransferase activity in keratinocytes and melanoma cells (2012), Photodermatol. Photoimmunol. Photomed., 28, 137-141.
[Mageroy 2012] Mageroy, M.; Tieman, D.; Floystad, A.; Taylor, M.; Klee, H. A Solanum lycopersicum catechol-O-methyltransferase involved in synthesis of the flavor molecule guaiacol (2012), Plant J., 69, 1043-1051.
[Schendzielorz 2013] Schendzielorz, N.; Oinas, J.P.; Myoehaenen, T.T.; Reenilae, I.; Raasmaja, A.; Maennistoe, P.T. Catechol-O-methyltransferase (COMT) protein expression and activity after dopaminergic and noradrenergic lesions of the rat brain (2013), PLoS ONE, 8, e61392.
[Hursel 2014] Hursel, R.; Janssens, P.L.; Bouwman, F.G.; Mariman, E.C.; Westerterp-Plantenga, M.S. The role of catechol-O-methyl transferase Val(108/158)Met polymorphism (rs4680) in the effect of green tea on resting energy expenditure and fat oxidation: a pilot study (2014), PLoS ONE, 9, e106220.
[Suriguga 2013] Suriguga, M.; Li, X.F.; Li, Y.; Yu, C.H.; Li, Y.R.; Yi, Z.C. The role of catechol-O-methyltransferase in catechol-enhanced erythroid differentiation of K562 cells (2013), Toxicol. Appl. Pharmacol., 273, 635-643.
[Qi 2015] Qi, Q.; Cao, L.; Li, F.; Wang, H.; Liu, H.; Hao, H.; Hao, K. Salvianolic acid B as a substrate and weak catechol-O-methyltransferase inhibitor in rats (2015), Xenobiotica, 45, 820-827.